Organism: Homo sapiens
Modification: phosphorylation

Substrates and sites (the sources may list a subunit or partner of the modifying enzyme):
H2AC17: Ser2 [PhosphoSite]
H3C3: Thr4 [PhosphoSite]; Thr7 [PhosphoSite]
H4C14: Ser2 [PhosphoSite]
[this protein]: Thr1851 [PhosphoSite, RLIMS-P, SIGNOR; PMID 18258429, 18490453]

Enzyme: TRPM6
Protein name: Transient receptor potential cation channel subfamily M member 6